MNXR118151: formyl hopane synthase

Reaction: ribosyl hopane = formyl hopane
Mass and charge balanced.
Compounds:
- ribosyl hopane (MNXM740416; metacycM:CPD-14523), C35H60O4, charge 0, SMILES CC(CCC1O[C@@H](O)[C@H](O)[C@@H]1O)C1CC[C@@]2(C)C1CC[C@]1(C)C2CCC2[C@@]3(C)CCCC(C)(C)C3CC[C@]21C
- formyl hopane (MNXM97325; metacycM:CPD-14524), C35H60O4, charge 0, SMILES CC(CCC(O)[C@@H](O)[C@@H](O)C=O)C1CC[C@@]2(C)C1CC[C@]1(C)C2CCC2[C@@]3(C)CCCC(C)(C)C3CC[C@]21C

The same reaction in each source database:
- MetaCyc RXN-13530 (formyl hopane synthase): ribosyl hopane <=> formyl hopane
- ModelSEED rxn44566 (formyl hopane synthase): (5-D-ribonyl)hopane = formyl hopane
